EIF4E2: pathway-derived functional interactions
Reactome functional interaction network. Organism: Homo sapiens.

EIF4E2 is functionally linked, without direction, to [same complex, shared input] ARIH1, HERC5, ISG15, UBE2L6.
EIF4E2 is functionally linked, without direction, to [shared input] EIF4A1, EIF4A2, EIF4A3, EIF4E, EIF4E3, EIF4G1, EIF4G2, EIF4G3.